SWP1 (SGD:S000004757)
Organism: Saccharomyces cerevisiae S288C
Type: Gene Ontology causal activity model

Annotated activities:
- SWP1 acts in protein N-linked glycosylation [PMID 9405463]
Other statements:
- SWP1 (part of oligosaccharyltransferase complex) [PMID 10358084]